CTNND1: innate immunity interactions
Curated in InnateDB. Organism: Homo sapiens.

APP interacts with CTNND1 (physical association). protein array, PMID 21832049
CDH2 physically interacts with CTNND1 (physical interaction). coimmunoprecipitation, epithelial cell, prostate adenocarcinoma cell, PMID 8660921
CDH24 physically interacts with CTNND1 (physical interaction). anti tag coimmunoprecipitation, epithelial cell, epidermis, PMID 12734196
CDH3 physically interacts with CTNND1 (physical interaction). coimmunoprecipitation, epithelial cell, colorectal cancer cell line, PMID 8660921
CTNND1 physically interacts with CDH1 (physical interaction; CDH1 dna). coimmunoprecipitation, epithelial cell, mammary gland, PMID 17261850; coimmunoprecipitation, epithelial cell, colorectal cancer cell line, PMID 8660921; pull down, PMID 10409703; two hybrid, PMID 7651399; two hybrid, PMID 12707304; pull down, PMID 12640114; pull down, PMID 20371349; fluorescent resonance energy transfer, PMID 22850631
CTNND1 physically interacts with Cdh1 (physical interaction). coimmunoprecipitation, kidney cell line, PMID 11836526
Complex of 9 interactors (physical association). anti tag coimmunoprecipitation, epithelial cell, embryonic kidney cell line, PMID 21903422
PIP5K1C physically interacts with CTNND1 (physical interaction). coimmunoprecipitation, epithelial cell, mammary gland, PMID 17261850